MNXR170558: reaction in the MetaNetX namespace

Reaction: an N-acyl-(4R)-4-hydroxysphinganine (MNXM1107874) + mannosyldiinositol-1-phosphate (MNXM61128) = an inositol phosphomannosylinositol-1-phospho-N-acyl-(4R)-4-hydroxysphinganine (MNXM742248) + H2O (WATER)
Not balanced or not checked.
Compounds:
- an N-acyl-(4R)-4-hydroxysphinganine (MNXM1107874; chebi:31998), C19H38NO4*, charge 0, SMILES [*]C(=O)N[C@@H](CO)[C@H](O)[C@H](O)CCCCCCCCCCCCCC
- mannosyldiinositol-1-phosphate (MNXM61128; chebi:139148), C18H31O22P2, charge -3, SMILES O=P([O-])([O-])O[C@@H]1[C@H](O)[C@H](O)[C@@H](O)[C@H](O)[C@H]1OC1O[C@H](COP(=O)([O-])O[C@@H]2[C@H](O)[C@H](O)[C@@H](O)[C@H](O)[C@H]2O)[C@@H](O)[C@H](O)[C@@H]1O
- an inositol phosphomannosylinositol-1-phospho-N-acyl-(4R)-4-hydroxysphinganine (MNXM742248; chebi:139090), C37H68NO25P2*, charge -2, SMILES [*]C(=O)N[C@@H](COP(=O)([O-])O[C@@H]1[C@H](O)[C@H](O)[C@@H](O)[C@H](O)[C@H]1OC1O[C@H](COP(=O)([O-])O[C@@H]2[C@H](O)[C@H](O)[C@@H](O)[C@H](O)[C@H]2O)[C@@H](O)[C@H](O)[C@@H]1O)[C@H](O)[C@H](O)CCCCCCCCCCCCCC
- H2O (WATER; mnx:WATER), H2O, charge 0, SMILES [H]O[H]

The same reaction in each source database:
- Rhea 55700: an inositol phosphomannosylinositol-1-phospho-N-acyl-(4R)-4-hydroxysphinganine + H2O = mannosyldiinositol-1-phosphate + an N-acyl-(4R)-4-hydroxysphinganine + H(+)
